Paramethasone (INN)
KEGG drug D07464
Also called: Dillar (TN)

Properties:
  Formula: C22H29FO5
  Exact mass: 392.1999
  Mol weight: 392.46

Efficacy:
  Anti-inflammatory, Immunosuppressant, Glucocorticoid receptor agonist

Targets:
  NR3C1 (GR)

Pathways of the targets:
  Neuroactive ligand-receptor interaction (hsa04080)

Class:
  Anti-inflammatory
  DG01955  Corticosteroid
  DG02068  Glucocorticoid

Classification:
  Anatomical Therapeutic Chemical (ATC) classification > H SYSTEMIC HORMONAL PREPARATIONS, EXCL. SEX HORMONES AND INSULINS > H02 CORTICOSTEROIDS FOR SYSTEMIC USE > H02A CORTICOSTEROIDS FOR SYSTEMIC USE, PLAIN > H02AB Glucocorticoids > H02AB05 Paramethasone
  Drug groups > Anti-inflammatory > DG01955  Corticosteroid > DG02068  Glucocorticoid > DG00508  Paramethasone
  Target-based classification of drugs > Nuclear receptors > Estrogen like receptors > 3-Ketosteroid receptor > NR3C1 (GR)

Comment:
  fluorinated steroid
  Same as: C07413
  ATC code: H02AB05
  Chemical structure group: DG00508

Cross-references:
  CAS: 53-33-8
  PubChem: 96024431
  ChEBI: 7922
  LigandBox: D07464
  J-GLOBAL: J10.689E
